MNXR204916: reaction in the MetaNetX namespace

Reaction: CO2 (MNXM13) + S-Aminomethyldihydrolipoylprotein (MNXM1563907) = Lipoylprotein (MNXM1564022) + glycine (MNXM29)
Not balanced or not checked.
Compounds:
- CO2 (MNXM13; chebi:16526), CO2, charge 0, SMILES O=C=O
- S-Aminomethyldihydrolipoylprotein (MNXM1563907; vmhM:alpro), C9H19N2OS2*, charge 0, SMILES [*]NC(=O)CCCCC(S)CCSCN
- Lipoylprotein (MNXM1564022; vmhM:lpro), C8H14NOS2*, charge 0, SMILES [*]NC(=O)CCCCC1CCSS1
- glycine (MNXM29; chebi:57305), C2H5NO2, charge 0, SMILES [NH3+]CC(=O)[O-]

The same reaction in each source database:
- VMH GCCa: h + Glycine + Lipoylprotein => Carbon dioxide + S-Aminomethyldihydrolipoylprotein
- VMH GCCam: h + Glycine + Lipoylprotein => Carbon dioxide + S-Aminomethyldihydrolipoylprotein
